Organism: Cryptococcus neoformans (strain H99 / ATCC 208821 / CBS 10515 / FGSC 9487) (Cryptococcus neoformans var. grubii serotype A)

Member: 1,4-alpha-glucan-branching enzyme, gene GLC3, UniProt J9VGQ7, EC 2.4.1.18
  Transfers a segment of a (1->4)-alpha-D-glucan chain to a primary hydroxy group in a similar glucan chain.
  Location: Cytoplasm
  Evidence for the pathway: by similarity
Member: Glycogen [starch] synthase, gene GSY1, UniProt J9VTK7, EC 2.4.1.11
  [(1->4)-alpha-D-glucosyl](n) + UDP-alpha-D-glucose => [(1->4)-alpha-D-glucosyl](n+1) + UDP + H(+) [RHEA:18549]
  Regulation: Allosteric activation by glucose-6-phosphate, and phosphorylation by a cAMP-dependent kinase.
  Function: Glycogen synthase participates in the glycogen biosynthetic process along with glycogenin and glycogen branching enzyme. Extends the primer composed of a few glucose units formed by glycogenin by adding new glucose units to it. In this context, glycogen synthase transfers the glycosyl residue from UDP-Glc to the non-reducing end of alpha-1,4-glucan.
  Evidence for the pathway: by similarity

Pathway: glycogen biosynthesis (glycan biosynthesis) in Cryptococcus neoformans (strain H99 / ATCC 208821 / CBS 10515 / FGSC 9487) (Cryptococcus neoformans var. grubii serotype A).
